Curated chemical-gene interactions, Comparative Toxicogenomics Database
Organism: Homo sapiens

Interactions in context:
- [methoxy poly(ethylene glycol-co-epsilon-caprolactone) co-treated with the compound co-treated with Resveratrol] results in decreased expression of ABCB1 protein (PMID 25392124)

Effects on cell and tissue processes:
- [Crizotinib co-treated with palbociclib co-treated with the compound] results in decreased cell population proliferation, in Lung, Cell Line, Tumor (PMID 25308930)
- [Crizotinib co-treated with the compound] results in decreased cell population proliferation, in Lung, Cell Line, Tumor (PMID 25308930)
- [Sildenafil Citrate co-treated with Crizotinib co-treated with palbociclib co-treated with the compound] results in decreased cell population proliferation, in Lung, Cell Line, Tumor (PMID 25308930)
- [methoxy poly(ethylene glycol-co-epsilon-caprolactone) co-treated with the compound co-treated with Resveratrol] results in increased positive regulation of apoptotic process, in MCF-7 Cells (PMID 25392124)
- [methoxy poly(ethylene glycol-co-epsilon-caprolactone) co-treated with the compound co-treated with Resveratrol] promotes the reaction [Doxorubicin results in increased positive regulation of cell death], in MCF-7 Cells (PMID 25392124)
- [methoxy poly(ethylene glycol-co-epsilon-caprolactone) co-treated with the compound co-treated with Resveratrol] results in decreased xenobiotic detoxification by transmembrane export across the plasma membrane, in MCF-7 Cells (PMID 25392124)
- [[methoxy poly(ethylene glycol-co-epsilon-caprolactone) co-treated with the compound co-treated with Resveratrol] results in decreased xenobiotic detoxification by transmembrane export across the plasma membrane] which results in decreased export of Doxorubicin, in MCF-7 Cells (PMID 25392124)

Compound: tocophersolan (MeSH C014225)
